Organism: Mus musculus
Source: PhosphoSitePlus regulatory sites

Modified sites with a known effect (1):
- T40 phosphorylation: KATFHFRtLHSDNEG | function: protein degradation; molecular association, regulation | process: transcription, inhibited | protein binding: IRF7 (induced) | PMID 38043800

Protein: Aip (aryl-hydrocarbon receptor-interacting protein)
Protein type: Nuclear receptor co-regulator; Transcription, coactivator/corepressor
UniProt: O08915
